Pdcd6ip (programmed cell death 6 interacting protein)
Rattus norvegicus, PhosphoSitePlus regulatory sites

Protein type: Adaptor/scaffold; Apoptosis
UniProt: Q9QZA2

Modified sites with a known effect (1):
- S717 phosphorylation: LLKDLQQsIAREPSA | process: neural plasticity | PMID 38241148
